ferredoxin:dinitrogen oxidoreductase (ATP-hydrolysing, vanadium-dependent)
KEGG reaction R12084

[Equation]
12 Reduced ferredoxin + 12 H+ + Nitrogen + 40 ATP + 40 H2O <=> 12 Oxidized ferredoxin + 3 Hydrogen + 2 Ammonia + 40 ADP + 40 Orthophosphate

[Compounds]
- H2O (C00001, H2O)
- ATP (C00002, C10H16N5O13P3)
- ADP (C00008, C10H15N5O10P2)
- Orthophosphate (C00009, H3PO4)
- Ammonia (C00014, NH3)
- H+ (C00080, H)
- Reduced ferredoxin (C00138)
- Oxidized ferredoxin (C00139)
- Hydrogen (C00282, H2)
- Nitrogen (C00697, N2)

[Substrate-product pairs]
- Ammonia / Nitrogen (RC02891)

[Pathways]
- Nitrogen metabolism (map00910)
- Metabolic pathways (map01100)
- Nitrogen cycle (map01310)

[Modules]
- Nitrogen fixation, nitrogen => ammonia (M00175)

[Enzymes]
- vanadium-dependent nitrogenase (EC 1.18.6.2)

[Orthologs]
- vanadium-dependent nitrogenase alpha chain (vnfD, K22896)
- vanadium-dependent nitrogenase beta chain (vnfK, K22897)
- vanadium nitrogenase delta subunit (vnfG, K22898)
- vanadium nitrogenase iron protein (vnfH, K22899)

[Cross-references]
- RHEA: 55543
